PAFAH1B3 (Platelet-activating factor acetylhydrolase IB subunit alpha1, Q29460), Bos taurus
============================================================

Lipid metabolism enzyme curated in SwissLipids (SLP:000000693). Curated reactions: 2.

1. 1-O-hexadecyl-2-acetyl-sn-glycero-3-phosphate + H2O => H+ + 1-O-hexadecyl-sn-glycero-3-phosphate + acetate (RHEA:41705)
2. 1-O-hexadecyl-2-acetyl-sn-glycero-3-phosphocholine + H2O => 1-O-hexadecyl-sn-glycero-3-phosphocholine + acetate + H+ (RHEA:40480)